EC 5.3.2.8: 4-oxalomesaconate tautomerase (BRENDA)
Reaction: (1E)-4-oxobut-1-ene-1,2,4-tricarboxylate = (1E,3E)-4-hydroxybuta-1,3-diene-1,2,4-tricarboxylate
Class: Isomerases > Intramolecular oxidoreductases > Interconverting keto- and enol-groups
Synonyms: 4-oxalomesaconic acid tautomerase, OMA tautomerase, pmdU
BRENDA pathways: gallate degradation
KEGG pathways: Benzoate degradation; Microbial metabolism in diverse environments
MetaCyc pathways: gallate degradation I; gallate degradation II; methylgallate degradation; protocatechuate degradation I (meta-cleavage pathway); syringate degradation

Protein in Pseudomonas putida: studied in [Nogales 2011]
Substrates and products in Pseudomonas putida: (2E)-2-(2-methylprop-2-en-1-ylidene)-4-oxopentanedioic acid -> (2Z,4E)-2-hydroxy-4-(2-methylprop-2-en-1-ylidene)pent-2-enedioic acid [Nogales 2011]
Function in Pseudomonas putida: malfunction (disruption of the galD gene does not prevent growth of the Pseudomonas putida KTGALdgalD mutant strain in 5 mM gallic acid, but the mutant strain grows poorly at gallic acid concentrations lower than 2 mM) [Nogales 2011]; physiological function (a functional galD gene is important for an efficient gallic acid degradation) [Nogales 2011]
Molecular weight in Pseudomonas putida: 37600 Da (calculated from amino acid sequence) [Nogales 2011]
Cloning in Pseudomonas putida: expressed in Escherichia coli BL21(DE3) cells [Nogales 2011]
Names used in Pseudomonas putida: 4-oxalomesaconic acid tautomerase [Nogales 2011]; OMA tautomerase [Nogales 2011]

Protein in Comamonas testosteroni: studied in [Ni 2013]
Natural substrates and products in Comamonas testosteroni: (2E)-2-(2-methylprop-2-en-1-ylidene)-4-oxopentanedioic acid -> (2Z,4E)-2-hydroxy-4-(2-methylprop-2-en-1-ylidene)pent-2-enedioic acid [Ni 2013]
Substrates and products in Comamonas testosteroni: 4-chloronitrobenzene -> ? [Ni 2013]
Names used in Comamonas testosteroni: OMA tautomerase [Ni 2013]; pmdU [Ni 2013]

Protein in Comamonas testosteroni CNB-1: studied in [Ni 2013]
Natural substrates and products in Comamonas testosteroni CNB-1: (2E)-2-(2-methylprop-2-en-1-ylidene)-4-oxopentanedioic acid -> (2Z,4E)-2-hydroxy-4-(2-methylprop-2-en-1-ylidene)pent-2-enedioic acid [Ni 2013]
Substrates and products in Comamonas testosteroni CNB-1: 4-chloronitrobenzene -> ? [Ni 2013]

Protein in Pseudomonas putida KT 2240: studied in [Nogales 2011]
Substrates and products in Pseudomonas putida KT 2240: (2E)-2-(2-methylprop-2-en-1-ylidene)-4-oxopentanedioic acid -> (2Z,4E)-2-hydroxy-4-(2-methylprop-2-en-1-ylidene)pent-2-enedioic acid [Nogales 2011]

References:
[Nogales 2011] Nogales, J.; Canales, A.; Jimenez-Barbero, J.; Serra, B.; Pingarron, J.M.; Garcia, J.L.; Diaz, E. Unravelling the gallic acid degradation pathway in bacteria: the gal cluster from Pseudomonas putida (2011), Mol. Microbiol., 79, 359-374.
[Ni 2013] Ni, B.; Zhang, Y.; Chen, D.W.; Wang, B.J.; Liu, S.J. Assimilation of aromatic compounds by Comamonas testosteroni: characterization and spreadability of protocatechuate 4,5-cleavage pathway in bacteria (2013), Appl. Microbiol. Biotechnol., 97, 6031-6041.